Glycerol degradation via glycerol kinase pathway in Salmonella choleraesuis (strain SC-B67)

Class: Polyol metabolism

Sub-pathway: sn-glycerol 3-phosphate from glycerol
Step 1 of 1: Glycerol kinase, gene glpK (SCH_3975), UniProt Q57HD1, EC 2.7.1.30
  glycerol + ATP = sn-glycerol 3-phosphate + ADP + H(+) [RHEA:21644]
  Regulation: Activity of this regulatory enzyme is affected by several metabolites. Allosterically and non-competitively inhibited by fructose 1,6-bisphosphate (FBP) and unphosphorylated phosphocarrier protein EIIA-Glc (III-Glc), an integral component of the bacterial phosphotransferase (PTS) system.
  Function: Key enzyme in the regulation of glycerol uptake and metabolism. Catalyzes the phosphorylation of glycerol to yield sn-glycerol 3-phosphate.
  Evidence for the pathway: by sequence model

Sub-pathway: glycerone phosphate from sn-glycerol 3-phosphate (anaerobic route)
Step 1 of 1: Anaerobic glycerol-3-phosphate dehydrogenase subunit B, gene glpB (SCH_2288), UniProt Q57M68, EC 1.1.5.3
  a quinone + sn-glycerol 3-phosphate = dihydroxyacetone phosphate + a quinol [RHEA:18977]
  Cofactors: FMN
  Evidence for the pathway: by sequence model
